mdtR regulon
Bacillus subtilis 168, SubtiWiki

transcription repressor (MarR family)

Regulator gene: transcriptional regulator (MarR family, low level antibiotic resistance)
Locus: BSU_32870

Repressed targets (2):
Operon mdtR-mdtP
  - mdtR (BSU_32870), transcription repressor (MarR family)
  - mdtP (BSU_32880), multidrug-efflux transporter
